Pathway: betaine biosynthesis via choline pathway
Organism: Stenotrophomonas maltophilia (strain K279a)

Class: Amine and polyamine biosynthesis

Sub-pathway: betaine aldehyde from choline (cytochrome c reductase route)
Step 1 of 1: Oxygen-dependent choline dehydrogenase, gene betA (Smlt2237), UniProt B2FQ89, EC 1.1.99.1, 1.2.1.8
  choline + A = betaine aldehyde + AH2 [RHEA:17433]
  betaine aldehyde + NAD(+) + H2O = glycine betaine + NADH + 2 H(+) [RHEA:15305]
  Cofactors: FAD
  Evidence for the pathway: by sequence model

Sub-pathway: betaine from betaine aldehyde
Step 1 of 1: Betaine aldehyde dehydrogenase, gene betB (Smlt2238), UniProt B2FQ90, EC 1.2.1.8
  betaine aldehyde + NAD(+) + H2O => glycine betaine + NADH + 2 H(+) [RHEA:15305]
  Cofactors: K(+)
  Function: Involved in the biosynthesis of the osmoprotectant glycine betaine. Catalyzes the irreversible oxidation of betaine aldehyde to the corresponding acid.
  Evidence for the pathway: by sequence model
